MIBiG BGC0002339: 2-hydroxysorangiadenosine

Organism: Vitiosangium cumulatum (NCBI taxon 1867796)
Biosynthetic class: terpene
Locus: MT520811.1, positions 1-27920
Annotation: completeness unknown, quality questionable.

Compounds
2-hydroxysorangiadenosine: SMILES C=C(C)[C@@H]1CC[C@@]2(C)C[C@@H](O)C[C@@](C)(NC3=C4N=CN([C@@H]5O[C@H](CO)[C@@H](O)[C@H]5O)C4=NC=N3)[C@@H]2C1; bioactivity: antibacterial, cytotoxic; database ids npatlas:NPA031448

Genes, in cluster order
sora1 (QKW93643.1; 377 aa, + strand): adenine DNA glycosylase
sora2 (QKW93663.1; 71 aa, + strand): hypothetical protein
sora3 (QKW93650.1; 172 aa, - strand): hypothetical protein
sora4 (QKW93649.1; 363 aa, - strand): cobalamin-independent synthase catalytic domain
sora5 (QKW93653.1; 303 aa, - strand): pimeloyl-ACP methyl ester carboxylesterase. predicted role: biosynthetic, additional; domains PF00561, Abhydrolase_6
sora6 (QKW93651.1; 283 aa, + strand): hypothetical protein
sora7 (QKW93655.1; 456 aa, + strand): hypothetical protein. predicted role: biosynthetic, additional; domains p450
sora8 (QKW93648.1; 517 aa, - strand): (+)-kolavenyl diphosphate synthase
sora9 (QKW93664.1; 332 aa, - strand): terpene synthase family protein. predicted role: biosynthetic; domains Terpene_synth_C
sora10 (QKW93662.1; 386 aa, + strand): hypothetical protein
sora11 (QKW93657.1; 608 aa, + strand): methyl-accepting chemotaxis sensory transducer. predicted role: other
sora12 (QKW93661.1; 508 aa, - strand): (+)-kolavenyl diphosphate synthase
sora13 (QKW93645.1; 1170 aa, - strand): methionine synthase
sora14 (QKW93644.1; 298 aa, - strand): SAM-dependent methyltransferase. predicted role: regulatory; domain order oMT
sora15 (QKW93647.1; 291 aa, + strand): patatin
sora16 (QKW93654.1; 374 aa, + strand): saccharopine dehydrogenase
sora17 (QKW93646.1; 204 aa, + strand): TetR family transcriptional regulator. predicted role: regulatory
sora18 (QKW93652.1; 146 aa, - strand): O-acetylhomoserine sulfhydrylase / O-succinylhomoserine sulfhydrylase
sora19 (QKW93656.1; 301 aa, - strand): hypothetical protein
sora20 (QKW93658.1; 448 aa, + strand): thioredoxin domain-containing protein EC-YbbN
sora21 (QKW93660.1; 278 aa, + strand): hypothetical protein
sora22 (QKW93659.1; 629 aa, + strand): serine/threonine-protein kinase. predicted role: regulatory; domains Pkinase, APH

References: PMID 32527018, doi:10.3390/molecules25112676